The P4HA1–hydroxyproline pathway in post-equatorial scleral remodeling during form-deprivation myopia
Impaired P4HA1-Driven Hydroxyproline Formation Mediates Scleral Collagen Disruption in Form-Deprivation Myopia. Jing Li, et al. Invest Ophthalmol Vis Sci. 2026 May;67(5). PMC13206702, F7

Schematic illustration of the P4HA1–hydroxyproline pathway in post-equatorial scleral remodeling during form-deprivation myopia. In the normal sclera, balanced arginine–proline metabolism and adequate P4HA1 activity support proline hydroxylation and collagen formation. In FDM, reduced P4HA1 expression impairs hydroxyproline production, leading to collagen disorganization, altered extracellular matrix, and scleral thinning with axial elongation. (Created with BioRender.com.)

Automatic matches of the figure's words to Homo sapiens gene names (unchecked): P4HA1, TIMP2, MMP2
